A KEGG ortholog group

Name of this ortholog: RPA-related protein RADX
KEGG ortholog K29002
Symbol: RADX

Genes in model organisms:
* Homo sapiens (human): RADX
* Rattus norvegicus (rat): Radx
